20(S)-ginsenoside-Rh1-6'-acetate
Homo sapiens, Comparative Toxicogenomics Database, MeSH C000612922

Effects on cell and tissue processes:
- 20(S)-ginsenoside-Rh1-6'-acetate results in decreased cell population proliferation, in Hep G2 Cells (PMID 26420067)
- 20(S)-ginsenoside-Rh1-6'-acetate results in decreased cell population proliferation, in HL-60 Cells (PMID 26420067)
